Proposed reaction pathway and calculated rotational barriers
Catalytic asymmetric synthesis of indole-based atropisomers bearing silicon-stereogenic centers. Si-Yi Liu, et al. Chem Sci. 2025 Oct 7;16(45). PMC12522152, S2
